4-oxo-4-(pyridin-3-yl)butanal (Homo sapiens): relations recorded in Comparative Toxicogenomics Database

4-oxo-4-(pyridin-3-yl)butanal is produced from 4-(N-nitrosomethylamino)-1-(3-pyridyl)butan-1-one; N'-Nitrosonornicotine.